SBML model, repository wikipathways/SARS-CoV-2-WikiPathways: WP5259
Converted automatically from a diagram. The converter did not recognize some arrows, so a reaction below may stand for an inhibition or another kind of link.

Publication: PMID 34801852

NFkB signalling pathways in COVID-19
[CONVERSION:id10178] Interaction is not connected [STIMULATION:id10175] Invalid interaction type. [CLEAVAGE:id10179] Interaction edge is invalid (one end is not connected). [Label:d1c25] Label cannot be part of reaction. Tranforming to Unknown [Label:aa7ee] Label cannot be part of reaction. Tranforming to Unknown [Label:e99b3] Label cannot be part of reaction. Tranforming to Unknown [Complex:ca9ea] Empty element is invalid

Compartments: comp_0 (size 1); Nucleus  (size 1); Endosome (size 1); default (size 1)

Species
- d2505: symbol species_0; in Endosome; initial 0
- MAP3K7: symbol species_1; in Endosome; initial 0; Ensembl ENSG00000135341
- IKBKG: symbol species_2; in default; initial 0; Ensembl ENSG00000269335
- IRAK1: symbol species_3; in Endosome; initial 0; Ensembl ENSG00000184216
- MAPK8: symbol species_4; in Endosome; initial 0; Ensembl ENSG00000107643
- IKBKB: symbol species_5; in default; initial 0; Ensembl ENSG00000104365
- p50 [Endosome]: symbol species_6; initial 0
- p105: symbol species_7; in default; initial 0; InterPro IPR030503
- TRAF6: symbol species_8; in Endosome; initial 0; Ensembl ENSG00000175104
- CHUK: symbol species_9; in default; initial 0; Ensembl ENSG00000213341
- REL [default]: symbol species_10; initial 0; Ensembl ENSG00000162924
- p50 [Nucleus ]: symbol species_11; initial 0
- REL [default]: symbol species_12; initial 0; Ensembl ENSG00000162924
- TLR7: symbol species_13; in comp_0; initial 0; Ensembl ENSG00000196664
- dba19: symbol species_14; in Endosome; initial 0
- IRAK4: symbol species_15; in Endosome; initial 0; Ensembl ENSG00000198001
- REL [default]: symbol species_16; initial 0; Ensembl ENSG00000162924
- SARS-CoV-2 [default]: symbol species_17; initial 0
- MYD88: symbol species_18; in Endosome; initial 0; Ensembl ENSG00000172936
- ROIs, stress signals: symbol species_19; in Endosome; initial 0
- SARS-CoV-2 [comp_0]: symbol species_20; initial 0

Reactions
1. id10180 (biochemical reaction): TLR7 => MYD88
2. id10176 (biochemical reaction): SARS-CoV-2 [default] => SARS-CoV-2 [comp_0]
3. id10181 (biochemical reaction): p50 [Endosome] => p50 [Nucleus ]
4. id10173 (biochemical reaction): TRAF6 => MAP3K7
5. id10171 (biochemical reaction): IRAK1 => TRAF6
6. id10172 (biochemical reaction): MYD88 => IRAK1
7. id10174 (biochemical reaction): MAP3K7 => dba19
8. id10175: SARS-CoV-2 [comp_0] => TLR7
9. id10177 (biochemical reaction): ROIs, stress signals => MAPK8